2-Aminophenol
KEGG compound C01987
Also called: 2-Hydroxyaniline; 2-Aminobenzenol; o-Aminophenol

Properties:
Formula: C6H7NO
Exact mass: 109.0528
Mol weight: 109.13

Reactions:
4 2-Aminophenol + 3 Oxygen <=> 2 2-Aminophenoxazin-3-one + 6 H2O (R00074, EC 1.10.3.4)
3-Hydroxyanthranilate <=> 2-Aminophenol + CO2 (R02669, EC 4.1.1.-)
2-Aminophenol <=> Hydroxylaminobenzene (R05383, EC 5.4.4.1)
2-Aminophenol + Oxygen <=> 2-Aminomuconate semialdehyde (R05405, EC 1.13.11.74)
2 2-Aminophenol + Oxygen <=> 2 6-Iminocyclohexa-2,4-dienone + 2 H2O (R08762, EC 1.10.3.4)

Pathways:
Tryptophan metabolism (map00380)
Aminobenzoate degradation (map00627)
Metabolic pathways (map01100)
Microbial metabolism in diverse environments (map01120)

Cross-references:
CAS: 95-55-6
PubChem: 5084
ChEBI: 18112
KNApSAcK: C00007533
PDB-CCD: 2AF[PDBj]
J-GLOBAL: J3.955A
